Transcription_P53 signaling pathway
Multiple target drug cocktail design for attacking the core network markers of four cancers using ligand-based and structure-based virtual screening methods. Yung-Hao Wong, et al. BMC Med Genomics. 2015;8(Suppl 4):S4-S4. PMC4682379, Figure 4

Transcription_P53 signaling pathway. It is the second highest scoring map (i.e., the map with the second lowest p-value). The Tumor protein p53, also known as p53 ortransformation-related protein 53 (TRP53), plays a significant role in shielding the genome integrity. While being activated, p53 will bind to the enhancer/promoter regions of downstream target genes. And then it regulates the transcription of these genes, through which it initiates cellular processes that responsible for lots of its tumor-suppressor related functions. It is not surprising that core network of 4 cancers are related to the p53 signaling pathway.

Possible Homo sapiens genes, matched automatically to the figure's text: VEGFA, ATR, ATM, PIAS1, E2F1, CTNNB1, PIAS2, RANBP2, FHL2, SUMO1, XPC, XPA, MTA2, MAP4, TDG
